Relations of Homo sapiens HASPIN in Comparative Toxicogenomics Database, through Pathway Commons

HASPIN is affected by (-)-demecolcine [PMID 23649840]; 2-palmitoylglycerol [PMID 37199045]; Aflatoxin B2 alpha [PMID 30157460]; FR900359 [PMID 37730182]; Resveratrol [PMID 19167446]; acrylamide [PMID 30807115, 32763439]; aflatoxin B1 [PMID 22100608]; all-trans-retinoic acid [PMID 33167477]; benzo[a]pyrene [PMID 32234424]; bisphenol A [PMID 25181051, 29275510, 35041872]; calcitriol [PMID 21592394]; coumarin [PMID 35688186]; coumestrol [PMID 19167446]; dicrotophos [PMID 28302478]; dioxygen [PMID 26516004]; leflunomide [PMID 28988120]; paracetamol [PMID 22230336]; propanal [PMID 26079696]; sodium arsenite [PMID 34032870]; sunitinib [PMID 31533062]; testosterone [PMID 21592394]; troglitazone [PMID 19140230].